An enzyme

## Reaction
3 malonyl-CoA + hexanoyl-CoA = 3 CoA + 3,5,7-trioxododecanoyl-CoA + 3 CO2

## Reactions in KEGG
3 Malonyl-CoA + Hexanoyl-CoA <=> 3 CoA + 3,5,7-Trioxododecanoyl-CoA + 3 CO2 (R10171)

## Substrates
malonyl-CoA; hexanoyl-CoA

## Products
CoA; 3,5,7-trioxododecanoyl-CoA; CO2

## Pathways
Biosynthesis of various plant secondary metabolites (map00999)
Metabolic pathways (map01100)
Biosynthesis of secondary metabolites (map01110)

Name of this enzyme: 3,5,7-trioxododecanoyl-CoA synthase
EC 2.3.1.206
Class: Transferases > Acyltransferases > Transferring groups other than aminoacyl groups
Systematic name: malonyl-CoA:hexanoyl-CoA malonyltransferase (3,5,7-trioxododecanoyl-CoA-forming)
Also called: TKS (ambiguous); olivetol synthase (incorrect)

## Comment
A polyketide synthase catalysing the first committed step in the cannabinoids biosynthetic pathway of the plant Cannabis sativa. The enzyme was previously thought to also function as a cyclase, but the cyclization is now known to be catalysed by EC 4.4.1.26, olivetolic acid cyclase.

## Orthologs
3,5,7-trioxododecanoyl-CoA synthase (OLS, K20503)

## History
EC 2.3.1.206 created 2012

## References
Taura F et al. Characterization of olivetol synthase, a polyketide synthase putatively involved in cannabinoid biosynthetic pathway. FEBS Lett 583:2061-6 (2009) PMID:19454282
Gagne SJ et al. Identification of olivetolic acid cyclase from Cannabis sativa reveals a unique catalytic route to plant polyketides. Proc Natl Acad Sci U S A 109:12811-6 (2012) PMID:22802619
